glycolate and glyoxylate degradation II

Organisms with evidence: Escherichia coli str. K-12 substr. MG1655, Mycobacterium tuberculosis H37Rv, Saccharolobus solfataricus P2, Arabidopsis thaliana, Saccharomyces cerevisiae, Homo sapiens
Source: MetaCyc

Identifier: GLYOXDEG-PWY
Synonyms: glyoxylate degradation
Pathway class: Glycolate Degradation
Part of: superpathway of glycol metabolism and degradation
Expected taxonomic range: Bacteria

Steps:
1. an electron-transfer quinone [out] + glycolate => an electron-transfer quinol [out] + glyoxylate (EC 1.1.99.14; RXN0-7229)
   enzyme: glycolate dehydrogenase [Escherichia coli], encoded by glcD (b2979) + glcE (b4468) + glcF (b4467); located in inner membrane (sensu Gram-negative Bacteria), cytosol
2. acetyl-CoA + H2O + glyoxylate => H+ + (S)-malate + coenzyme A (EC 2.3.3.9; MALSYN-RXN)
   enzyme: malate synthase A [Escherichia coli], encoded by aceB (b4014); cofactors: Mg2+; inhibited by pyruvate (competitive), oxalate (competitive); located in cytosol
   enzyme: malate synthase, gene not recorded
   enzyme: Malate synthase G GlcB [Mycobacterium tuberculosis], encoded by glcB (Rv1837c); located in inner membrane (sensu Actinobacteria), cytosol, cell wall (sensu Actinobacteria), extracellular space
   enzyme: malate synthase [Sulfolobus solfataricus], encoded by SSO1334 (Q97YI7)
   enzyme: malate synthase G [Escherichia coli], encoded by glcB (b2976); cofactors: Mg2+; inhibited by pyruvate, glycolate (competitive), oxalate (competitive); located in cytosol
   enzyme: malate synthase [Mycobacterium tuberculosis], encoded by glcB (Rv1837c); cofactors: Mn2+, Mg2+; inhibited by 3-bromopyruvate, (S)-malate, oxalate, phosphoenolpyruvate; located in inner membrane (sensu Actinobacteria), cytosol, cell wall (sensu Actinobacteria), extracellular space
   enzyme: malate synthase [Arabidopsis thaliana], encoded by MLS (At5g03860)
   enzyme: malate synthase [Saccharomyces cerevisiae], encoded by DAL7 (YIR031C), MLS1 (YNL117W)
   enzyme: malate synthase [Homo sapiens], encoded by CLYBL (Q8N0X4); cofactors: Mg2+

Genes (10): glcD, glcE, glcF, aceB, glcB, SSO1334, MLS, DAL7, MLS1, CLYBL
